Pathway: UDP-N-acetyl-alpha-D-glucosamine biosynthesis
Organism: Listeria monocytogenes serotype 4a (strain HCC23)

Class: Nucleotide-sugar biosynthesis

Sub-pathway: N-acetyl-alpha-D-glucosamine 1-phosphate from alpha-D-glucosamine 6-phosphate (route II)
Step 2 of 2: Bifunctional protein GlmU, gene glmU (LMHCC_2445), UniProt B8DGM7, EC 2.7.7.23, 2.3.1.157
  alpha-D-glucosamine 1-phosphate + acetyl-CoA = N-acetyl-alpha-D-glucosamine 1-phosphate + CoA + H(+) [RHEA:13725]
  N-acetyl-alpha-D-glucosamine 1-phosphate + UTP + H(+) = UDP-N-acetyl-alpha-D-glucosamine + diphosphate [RHEA:13509]
  Cofactors: Mg(2+)
  Location: Cytoplasm
  Evidence for the pathway: by sequence model

Sub-pathway: UDP-N-acetyl-alpha-D-glucosamine from N-acetyl-alpha-D-glucosamine 1-phosphate
Step 1 of 1: Bifunctional protein GlmU, gene glmU (LMHCC_2445), UniProt B8DGM7, EC 2.7.7.23, 2.3.1.157
  alpha-D-glucosamine 1-phosphate + acetyl-CoA = N-acetyl-alpha-D-glucosamine 1-phosphate + CoA + H(+) [RHEA:13725]
  N-acetyl-alpha-D-glucosamine 1-phosphate + UTP + H(+) = UDP-N-acetyl-alpha-D-glucosamine + diphosphate [RHEA:13509]
  Cofactors: Mg(2+)
  Location: Cytoplasm
  Evidence for the pathway: by sequence model
